Operon: pepA
Species: Escherichia coli K-12 MG1655
Database: RegulonDB 14.5
Location: 4484440-4485951, reverse strand
Promoter sequences: the transcription start is the capital letter

Genes in order:
1. pepA (b4260): aminopeptidase A/I

Transcription units:
- pepA, from promoter pepAp1 (sigma70), start -188 from pepA, sequence aactcgtcttttgcaggattttagcttgtttcatggcttaaacgtcatttattctcttgaGtcgtcgaaatcgtcgctaag; repressed by PepA. Weak evidence.
- pepA, from promoter pepAp2 (sigma70), start -161 from pepA, sequence gtttcatggcttaaacgtcatttattctcttgagtcgtcgaaatcgtcgctaagataattAtactcaacggattcacctct. Weak evidence.
- pepA, from promoter pepAp3 (sigma70), start -150 from pepA, sequence taaacgtcatttattctcttgagtcgtcgaaatcgtcgctaagataattatactcaacggAttcacctctcagattttgtt. Weak evidence.
